Aprepitant Drug Metabolism Action Pathway (PW144785)

Organism: Homo sapiens
Category: Drug Action

Compounds and other labels in the diagram:
Aprepitant